Organism: Fragaria vesca
Source: GreenCells (part 2 of 2)
Tissue: leaf

Markers from single-cell data (mRNA), continued:
- LOC101313597
- LOC101311455
- LOC101293697
- LOC101299334
- LOC101313543
- LOC101292327
- LOC101293775
- LOC101293827
- LOC101302044
- LOC101314634
- LOC101314355
- LOC101309267
- LOC101295641
- LOC101291534
- LOC101315359
- LOC101315076
- LOC101300256
- LOC101309581
- LOC101313656
- LOC101301155
- LOC101310003
- LOC101315024
- LOC101313197
- LOC101295851
- LOC101299054 (5'-3' exoribonuclease 2-like)
- LOC101302049
- LOC105349267
- LOC101313835
- LOC101306069
- LOC101302876
- LOC101294198
- LOC101291182
- LOC101297863 (60S ribosomal protein L24)
- LOC101292193
- LOC101293315
- LOC101313794
- LOC101307377
- LOC101295384 (uncharacterized LOC101295384)
- LOC101300322
- LOC101306299
- LOC101295804
- LOC101312462
- LOC101305944
- LOC101314843
- LOC101307005
- LOC101302766
- LOC101292814
- LOC101298382
- LOC101314417
- LOC101297111
- LOC101306266
- LOC101297413
- LOC101313214 (guanine nucleotide-binding protein subunit beta-like protein)
- LOC101295669
- LOC101298409
- LOC101301719
- LOC101310824
- LOC101306081
- LOC101298383
- LOC101312212
- LOC101309494
- LOC101312744
- LOC101306538
- LOC101299180
- LOC101314223
- LOC101293313
- LOC101301174 (obg-like ATPase 1)
- LOC101298359
- LOC101291191
- LOC101304010
- LOC101301343
- LOC101302076
- LOC101312605
- LOC101309799
- LOC101310682
- LOC101294282
- LOC101306797 (uncharacterized LOC101306797)
- LOC101301526
- LOC101301947
- LOC101304295
- LOC101299947
- LOC101312783
- LOC101311956
- LOC101310688
- LOC101302733
- LOC101297868
- LOC101308628
- LOC101311546
- LOC101300411
- LOC101292966
- LOC101302153
- LOC101310814
- LOC101315446
- LOC101294696 (peroxisomal membrane protein 11D-like)
- LOC101306998 (protein TIC 100)
- LOC101307831
- LOC101305973
- LOC101296141
- LOC101308829
- LOC101312986
- LOC101304673
- LOC101298140
- LOC101295673
- LOC101292825
- LOC101311171
- LOC101311927
- LOC101309558 (high mobility group B protein 1-like)
- LOC101308043
- LOC101299828
- LOC101310283
- LOC101312501
- LOC101306837
- LOC101299582
- LOC101302125
- LOC101297856
- LOC101310899
- LOC101315008
- LOC101307591
- LOC101299160
- LOC101309273
- LOC101291680 (protein STAY-GREEN LIKE, chloroplastic)
- LOC101313894
- LOC101298186
- LOC101314992
- LOC101296919
- LOC101291316
- LOC101306056
- LOC101306834
- LOC101294281
- LOC101294106 (uncharacterized LOC101294106)
- LOC101307522
- LOC101291253
- LOC101300650
- LOC101300459
- LOC101294077
- LOC101311222
- LOC101302593
- LOC101309825
- LOC101292759
- LOC101303237 (violaxanthin de-epoxidase, chloroplastic)
- LOC101305483
- LOC101307043
- LOC101299781 (amidase 1)
- LOC101293881
- LOC101309135
- LOC101305387
- LOC101299236
- LOC101302348
- LOC101309818
- LOC101314212
- LOC101304641
- LOC101313064
- LOC101302676
- LOC101305085
- LOC101306734
- LOC101302531
- LOC101302350
- LOC105349322
- LOC101308711
- LOC101304186
- LOC101312019
- LOC101292134
- LOC101308593
- LOC101300708 (uncharacterized LOC101300708)
- LOC101292712
- LOC101308266
- LOC101306114
- LOC101294961
- LOC101303575
- LOC101308918
- LOC101308382
- LOC101306058
- LOC101293379
- LOC101294441
- LOC101300570
- LOC101302027
- LOC101306276 (pentatricopeptide repeat-containing protein At2g31400, chloroplastic)
- LOC101312282
- LOC101314527
- LOC101290887
- LOC101308016
- LOC101309944
- LOC101305655
- LOC101294486
- LOC101312091 (60S ribosomal protein L26-1)
- LOC101308924
- LOC101301324
- LOC101309192
- LOC101307046
- LOC101292718
- LOC101293979
- LOC101308549
- LOC101314310
- LOC101311375
- LOC101304114
- LOC101301250
- LOC101305729
- LOC101310551
- LOC101303875
- LOC101302315 (uncharacterized LOC101302315)
- LOC101303114 (serine hydroxymethyltransferase 4)
- LOC101304568
- LOC101299920
- LOC101306922
- LOC101314731
- LOC101294587
- LOC101290805
- LOC101302616
- LOC101300149
- LOC101300688
- LOC101290788
- LOC101300766
- LOC101311686 (biotin carboxyl carrier protein of acetyl-CoA carboxylase 1, chloroplastic)
- LOC101306214
- LOC101299641
- LOC101308498
- LOC101304305
- LOC101308929
- LOC101292692
- LOC101308544
- LOC101290694
- LOC101314426
- LOC101311881
- LOC101295330
- LOC101296449
- LOC101292008
- LOC101301627
- LOC101301481 (endoglucanase 8)
- LOC101315200
- LOC101312891
- LOC105351193
- LOC101295094
- LOC101301782
- LOC101308150
- LOC101299978
- LOC101307918
- LOC101312585
- LOC101295764
- LOC101300176 (protease Do-like 8, chloroplastic)
- LOC101313306
- LOC101313917
- LOC101296317
- LOC101314116
- LOC101298529
- LOC101300184
- LOC101308808
- LOC101302958
- LOC101300082
- LOC101305813
- LOC101304088
- LOC101308267
- LOC101301779
- LOC101293407
- LOC101314863
- LOC101297359
- LOC101305999
- LOC101309113
- LOC101297878
- LOC101303866
- LOC101312455
- LOC101291093
- LOC101311370
- LOC101304521
- LOC101300584
- LOC101291641
- LOC101293303 (2-C-methyl-D-erythritol 4-phosphate cytidylyltransferase, chloroplastic-like)
- LOC101306917
- LOC101298089
- LOC101303651
- LOC101291096
- LOC101296539
- LOC101300537
- LOC101294644 (peptidyl-prolyl cis-trans isomerase FKBP16-1, chloroplastic)
- LOC101300947
- LOC101293949
- LOC101300144
- LOC101299252
- LOC101314946
- LOC105349266
- LOC101294446
- LOC101315301
- LOC101298041
- LOC101308217
- LOC101295892
- LOC101301682
- LOC101310949 (wound-induced basic protein)
- LOC101298766
- LOC101300405
- LOC101312007
- LOC101292863
- LOC101295805
- LOC101290972
- LOC101305960
- LOC101298870
- LOC101291988
- LOC101295671
- LOC101295340
- LOC101309157
- LOC101301051
- LOC101307482
- LOC101296879
- LOC101305498 (probable fructokinase-6, chloroplastic)
- LOC101307447
- LOC101296347
- LOC101305160
- LOC101297189
- LOC101314596
- LOC101292760
- LOC101310699
- LOC101298677
- LOC101298048
- LOC101311409
- LOC101302767
- LOC101312471
- LOC101299997
- LOC101304903
- LOC101306806 (putative G3BP-like protein)
- LOC101291485
- LOC105352530
- LOC101294420
- LOC101307338
- LOC101313002
- LOC101314090
- LOC101315113
- LOC101314762
- LOC101306368
- LOC101301283
- LOC101303061
- LOC101309791
- LOC101295833
- LOC105349682 (30S ribosomal protein S31, mitochondrial)
- LOC101307387
- LOC101306140
- LOC101315383
- LOC101301873
- LOC101314586
- LOC101305386
- LOC101295308
- LOC101311389
- LOC101312223
- LOC101300399
- LOC101314896
- LOC101313775
- LOC101300785
- LOC101292645
- LOC101314424
- LOC101291704
- LOC101311180
- LOC101291545
- LOC101312747
- LOC101303387
- LOC101313514
- LOC101293870
- LOC101312679 (short-chain dehydrogenase TIC 32, chloroplastic-like)
- LOC101295198
- LOC101301807
- LOC101305249
- LOC101305743
- LOC101300762
- LOC101308762 (uncharacterized LOC101308762)
- LOC101302419
- LOC101310278
- LOC101310759 (diaminopimelate decarboxylase 1, chloroplastic-like)
- LOC101304139
- LOC101293372
- LOC101313955 (uncharacterized LOC101313955)
- LOC101294565
- LOC101296776
- LOC101293278
- LOC101298049 (ammonium transporter 1 member 2)
- LOC101301658
- LOC101303584
- LOC101297184
- LOC101307345
- LOC101302140
- LOC101295146
- LOC101306121
- LOC101314340
- LOC101296477
- LOC101307553
- LOC101294595
- LOC101298065
- LOC101311995
- LOC101298334
- LOC101309066
- LOC101314674
- LOC101311319
- LOC101301235
- LOC101303492
- LOC101297360
- LOC101310416
- LOC101307796
- LOC101304764
- LOC101301837
- LOC101298085
- LOC101297876
- LOC101309952
- LOC101294933
- LOC101308897
- LOC101311612
- LOC101298362
- LOC101311390 (protein SLOW GREEN 1, chloroplastic)
- LOC101302807
- LOC101305005
- LOC101302750
- LOC101305666
- LOC101309665 (thiosulfate/3-mercaptopyruvate sulfurtransferase 1, mitochondrial-like)
- LOC101291789
- LOC101308461
- LOC101310100
- LOC101300043 ((DL)-glycerol-3-phosphatase 2)
- LOC101309930
- LOC101315431
- LOC101310968
- LOC101311284
- LOC101301757
- LOC101297482
- LOC101292371
- LOC101300195
- LOC101315235
- LOC101310091
- LOC101294064
- LOC101309440
- LOC101305128
- LOC101308164
- LOC101310115
- LOC101310383
- LOC101310872
- LOC101313665
- LOC101307471
- LOC101298165
- LOC101292326
- LOC101311257 (mitochondrial import inner membrane translocase subunit Tim9)
- LOC101313011
- LOC101305768
- LOC101292981
- LOC101291446
- LOC101305014
- LOC101314617
- LOC101307729
- LOC101305416
- LOC101293768 (uncharacterized LOC101293768)
- LOC101291520
- LOC101290737
- LOC101297746
- LOC101305380
- LOC101297094
- LOC101311108
- LOC101294636
- LOC101303827
- LOC101293777
- LOC101295782
- LOC101312726
- LOC101297578
- LOC105352342
- LOC101291839
- LOC105352965
- LOC101313844
- LOC101302519
- LOC101291673
- LOC101300565
- LOC101313037
- LOC101309340
- LOC101309090
- LOC101304309
- LOC101296039 (uncharacterized LOC101296039)
- LOC101299107
- LOC101297787
- LOC101295601
- LOC101295176
- LOC101290894
- LOC101295639
- LOC101298321
- LOC101299846
- LOC101304110
- LOC101293454
- LOC101310580
- LOC101306235
- LOC101308748
- LOC101293003
- LOC101293740
- LOC101309068
- LOC101298472
- LOC101295058
- LOC101297355
- LOC101299651 (thiamine thiazole synthase, chloroplastic-like)
- LOC101306219
- LOC101298245 (sm-like protein LSM36B)
- LOC101313719
- LOC101300303
- LOC101297123 (leucine-rich repeat receptor protein kinase EXS-like)
- LOC101305455
- LOC101292673
- LOC101304985
- LOC101303066
- LOC101311671
- LOC101297251 (uncharacterized LOC101297251)
- LOC101296674
- LOC101312268
- LOC101311063
- LOC101307928
- LOC101291221
- LOC101300513
- LOC101314718
- LOC101308006 (cytochrome P450 97B2, chloroplastic)
- LOC101296507
- LOC105350786
- LOC101308885
- LOC101293655
- LOC101305575
- LOC101296548
- LOC101313450
- LOC101307919
- LOC101294885
- LOC101293663
- LOC101313043
- LOC101293425 (protein LHY-like)
- LOC101306920 (uncharacterized LOC101306920)
- LOC101303067
- LOC101305489
- LOC101314988
- LOC101310409
- LOC101299918
- LOC101302268
- LOC101293758 (14-3-3-like protein B)
- LOC101298203
- LOC101298831
- LOC101313926
- LOC101293860
- LOC101311356
- LOC101313232
- LOC101307825
- LOC101296047
- LOC101308738
- LOC101310350
- LOC101311336 (phototropin-2)
- LOC101310738
- LOC101294027
- LOC101314886
- LOC101314702
- LOC101303697
- LOC101295884
- LOC101299952
- LOC101308191
- LOC101312881
- LOC101291401
- LOC101306170
- LOC101296227
- LOC101298133
- LOC101311700
- LOC101307487 (pyruvate kinase isozyme A, chloroplastic)
- LOC101308567
- LOC101297747
- LOC101297182
- LOC101303996
- LOC101295076
- LOC101291900
- LOC101311362
- LOC101296061
- LOC101297398
- LOC101314929
- LOC101315192
- LOC101312029
- LOC101290719
- LOC101307406 (uncharacterized protein At4g14100-like)
- LOC101296587
- LOC101313081
- LOC101304149
- LOC101312844
- LOC101304581
- LOC101306676
- LOC101291305
- LOC101308182 (uncharacterized LOC101308182)
- LOC101304935
- LOC101309286
- LOC101309536
- LOC101296215
- LOC101310245
- LOC101312265
- LOC101300634
- LOC101308195
- LOC101306851
- LOC101293245
- LOC101311448
- LOC101306870 (uncharacterized LOC101306870)
- LOC101303981
- LOC101308247
- LOC101302555
- LOC101308563
- LOC101311932
- LOC101306563
- LOC101306250
- LOC101310704 (uncharacterized LOC101310704)
- LOC101308437 (eukaryotic translation initiation factor 3 subunit L-like)
- LOC105349958
- LOC101301911
- LOC101307752 (zinc finger protein CONSTANS-LIKE 4)
- LOC101304999 (lycopene epsilon cyclase, chloroplastic)
- LOC101306566
- LOC101292664
- LOC101293567
- LOC101305209
- LOC101307541
- LOC101294417
- LOC101313524
- LOC101297852
- LOC101295869
- LOC101307795
- LOC101309749
- LOC101292674
- LOC101306754
- LOC101300968
- LOC101309699
- LOC101304303
- LOC101295204
- LOC101295789
- LOC101297502
- LOC101293905
- LOC101292157
- LOC101311609
- LOC101308867
- LOC101312884
- LOC101297171
- LOC101297902
- LOC101314751
- LOC101293363
- LOC101298369
- LOC101301477
- LOC101310197
- LOC101295498
- LOC101302996 (uncharacterized protein OsI_027940-like)
- LOC101299661
- LOC101308045
- LOC101295097
- LOC101304384
- LOC101314171
- LOC101311297
- LOC101292385
- LOC101312544
- LOC101313563
- LOC101306441
- LOC101303502
- LOC101292155
- LOC101302130
- LOC101314969
- LOC101314373 (50S ribosomal protein L19, chloroplastic-like)
- LOC101291618
- LOC105353140
- LOC101303774
- LOC101292499
- LOC101314870
- LOC101293204
- LOC101298868
- LOC101301007
- LOC101304738
- LOC101311449
- LOC101296451
- LOC101293822
- LOC101308218
- LOC101312335
- LOC101296297
- LOC101307133
- LOC101308369 (isoleucine--tRNA ligase, mitochondrial)
- LOC101302656
- LOC101313598
- LOC101307694
- LOC101308764 (exosome complex component RRP41-like)
- LOC101307508
- LOC101298631
- LOC101309968
- LOC101311685 (uncharacterized LOC101311685)
- LOC101312634
- LOC101301096
- LOC101298188
- LOC101311798
- LOC101312766
- LOC101308227
- LOC101300520
- LOC101296755
- LOC101293664
- LOC101314143
- LOC101300540
- LOC101292154
- LOC101291636
- LOC101291684
- LOC101295365
- LOC101303853
- LOC101299030
- LOC101293040 (nifU-like protein 2, chloroplastic)
- LOC101310621
- LOC101293861
- LOC101296552
- LOC101294892
- LOC101311898
- LOC105350243
- LOC101292397 (uncharacterized LOC101292397)
- LOC101314227
- LOC101299800
- LOC101293524
- LOC101300956 (protein WVD2-like 1)
- LOC101311983
- LOC101305457
- LOC101293000
- LOC101308136
- LOC101301771
- LOC101302523
- LOC101314022
- LOC101306952
- LOC101307153
- LOC101307304
- LOC101294355
- LOC101304703
- LOC101305233
- LOC101308356
- LOC101297149
- LOC101295174
- LOC101309332
- LOC101293518 (uncharacterized LOC101293518)
- LOC101297687
- LOC101299708
- LOC101292225
- LOC101291322
- LOC101303493
- LOC101291092
- LOC101302297
- LOC101296750
- LOC101298062
- LOC105352425 (cyclin-B1-2)
- LOC101295708
- LOC101314211
- LOC101315196 (trafficking protein particle complex subunit 2-like protein)
- LOC101312845
- LOC101293501
- LOC101295403
- LOC101307450
- LOC101301681
- LOC101291071
- LOC101301563
- LOC101291774
- LOC101307706
- LOC101295604
- LOC101311924
- LOC101298933 (arginase 1, mitochondrial)
- LOC101302546
- LOC101313154
- LOC101297215
- LOC101303823
- LOC101301061
- LOC101312349
- LOC101294736
- LOC101291620
- LOC101301667
- LOC101313049
- LOC101306829
- LOC101306783
- LOC101312409
- LOC101295366
- LOC101296211
- LOC101298038
- LOC101306993
- LOC101301893 (probable methionine--tRNA ligase, mitochondrial)
- LOC101296762
- LOC101308294
- LOC101291160
- LOC101312093
- LOC101298459 (NADH dehydrogenase [ubiquinone] 1 alpha subcomplex subunit 6)
- LOC101301242
- LOC101290931
- LOC101291765
- LOC101310107
- LOC101304414
- LOC101300502 (uncharacterized LOC101300502)
- LOC101295759
- LOC101292603
- LOC101305214
- LOC101292873
- LOC101300491
- LOC101300423 (histone deacetylase HDT1-like)
- LOC101302414
- LOC101311348
- LOC101305335
- LOC101295835
- LOC101310919
- LOC101302052
- LOC101307498 (ras-related protein RABD1)
- LOC101306877
- LOC101291252
- LOC101303798
- LOC101302298
- LOC101307391
- LOC101308531
- LOC101295085
- LOC101312716
- LOC101300323
- LOC101298712
- LOC101303478
- LOC101290982
- LOC101315363
- LOC101314937
- LOC101309956
- LOC101294020 (ribosome biogenesis protein NSA2 homolog)
- LOC101301622
- LOC101298595
- LOC101295234
- LOC101290786
- LOC101301951
- LOC101304677
- LOC101313371
- LOC101295862
- LOC101311170 (cinnamoyl-CoA reductase 1)
- LOC101302492
- LOC101313581
- LOC101292085
- LOC101305710
- LOC101290722 (uncharacterized LOC101290722)
- LOC101298776
- LOC101305350
- LOC101315434
- LOC101292973
- LOC101300465
- LOC101313189
- LOC101310832
- LOC101310257
- LOC101304072
- LOC101301964 (methyltransferase-like protein 7A)
- LOC101304205
- LOC101310276
- LOC101295577
- LOC101304772
- LOC101315147
- LOC101306565
- LOC101304416
- LOC101298166
- LOC101313143
- LOC101302803
- LOC101300834
- LOC101306760
- LOC101304239
- LOC101298586
- LOC101302694
- LOC101311613
- LOC101299500
- LOC101309037
- LOC101312269
- LOC101300911
- LOC101304690
- LOC101306335
- LOC101307194
- LOC101307094
- LOC101294657
- LOC101306954
- LOC101291932
- LOC101290735
- LOC101300727
- LOC101307248
- LOC101302642
- LOC101314853
- LOC101315329
- LOC101291525
- LOC101294997
- LOC101300512
- LOC101291419
- LOC101312245
- LOC101311935
- LOC101302573
- LOC101312126
- LOC101298514
- LOC101314502
- LOC101306562
- LOC101311317
- LOC101296844
- LOC101297956
- LOC101300626
- LOC101298882
- LOC101292902
- LOC101308246
- LOC101308250
- LOC101309154
- LOC101293528
- LOC101311295 (putative DNA-binding protein ESCAROLA)
- LOC101293543
- LOC101309758
- LOC101294661
- LOC101312983 (5-formyltetrahydrofolate cyclo-ligase-like protein COG0212)
- LOC101315025
- LOC101304415
- LOC101295785
- LOC101311591
- LOC101307707
- LOC101292987
- LOC101307578
- LOC101315158
- LOC101310757
- LOC101297441
- LOC101312543
- LOC101296823
- LOC101292035 (PHD finger protein ALFIN-LIKE 4-like)
- LOC101306517
- LOC101306786
- LOC101300387
- LOC101310404
- LOC101301440
- LOC101294463
- LOC101300221
- LOC101295101 (uncharacterized LOC101295101)
- LOC101299253
- LOC101312032
- LOC101293138
- LOC101294552
- LOC101306631
- LOC101297014
- LOC101304537 (eukaryotic translation initiation factor 3 subunit G-like)
- LOC101303020
- LOC101312234
- LOC101314316
- LOC101301698
- LOC101298872
- LOC101307131
- LOC101291054
- LOC101313931
- LOC101296549
- LOC101310044
- LOC101309870
- LOC101295627 (uncharacterized LOC101295627)
- LOC101293255
- LOC101303101 (uncharacterized LOC101303101)
- LOC101312860
- LOC101299194
- LOC101312921
- LOC101296939
- LOC101305488
- LOC101309368
- LOC101295312
- LOC101304978
- LOC101312117
- LOC101314412 (nitrilase-like protein 2)
- LOC101297826 (two-component response regulator ARR5)
- LOC101308631
- LOC101299506
- LOC101296935
- LOC101303230
- LOC101298026
- LOC101291336
- LOC101300390
- LOC101310499
- LOC101314732
- LOC101302035
- LOC101314823
- LOC101301458
- LOC101304622
- LOC101298650 (kinesin-like protein KCA2)
- LOC101308979
- LOC101299087
- LOC101312060
- LOC101310223
- LOC101295712
- LOC101307212
- LOC101306063
- LOC101314885
- LOC101310715
- LOC105351806
- LOC105350972
- LOC101298584
- LOC101314179
- LOC101314388
- LOC105350340
- LOC101307982
- LOC101296269
- LOC101304168
- LOC105349822
- LOC101309155
- LOC101295341
- LOC101311428 (uncharacterized LOC101311428)
- LOC101315386
- LOC101293480
- LOC101310934
- LOC101300604 (18.5 kDa class I heat shock protein)
- LOC105351248
- LOC101310861
- LOC101306635
- LOC101304219
- LOC101295333
- LOC101298441
- LOC105352372
- LOC101298790
- LOC101300501
- LOC101313315
- LOC101291303
- LOC101301742
- LOC105349605
- LOC101308458
- LOC101306050
- LOC101313252
- LOC101297530
- LOC105351716
- LOC101293130
- LOC105349649 (3-hydroxy-3-methylglutaryl-coenzyme A reductase 2-like)
- LOC101301874 (E3 ubiquitin-protein ligase MARCH2-like)
- LOC101292369
- LOC101297313
- LOC101292012
- LOC101306469 (FK506-binding protein 4-like)
- LOC101310028
- LOC101310851
- LOC101298691
- LOC101294114
- LOC101302957
- LOC101300241
- LOC101297919
- LOC105352799 (uncharacterized LOC105352799)
- LOC101296917
- LOC101296783
- LOC101293196
- LOC101305876
- LOC101306236
- LOC101309541
- LOC105351810
- LOC101315304 (transcription factor MYB44-like)
- LOC101312273
- LOC101311801
- LOC101307319
- LOC101304804
- LOC101310680
- LOC101299346
- LOC101295459
- LOC101307120
- LOC101301205
- LOC101295250
- LOC101296117
- LOC105351950 (protein YLS9-like)
- LOC101299034
- LOC105352568 (uncharacterized LOC105352568)
- LOC105351470 (mannose-6-phosphate isomerase 1-like)
- LOC101292844
- LOC101306154
- LOC101310533
- LOC101298883 (dnaJ homolog subfamily B member 3)
- LOC101312592
- LOC105349241 (S-adenosylmethionine decarboxylase proenzyme)
- LOC101293091
- LOC101300738
- LOC101314350
- LOC101310513
- LOC101310662
- LOC101300038
- LOC101296120
- LOC105351473
- LOC101306948 (transcription factor MYB44-like)
- LOC101312650
- LOC101293871
- LOC101306064
- LOC101308337
- LOC101293285
- LOC101305679
- LOC101306313
- LOC101312196
- LOC101302505
- LOC101303379
- LOC101313872
- LOC101298918
- LOC101311906 (uncharacterized LOC101311906)
- LOC101304350
- LOC101308196
- LOC101297024
- LOC105351453
- LOC101308739
- LOC101291335
- LOC101299866
- LOC101293579
- LOC101302231
- LOC101294138
- LOC101309502
- LOC101307371
- LOC101297851
- LOC101294764
- LOC101308560
- LOC101292190
- LOC101291551
- LOC101303402
- LOC101297749
- LOC101309630
- LOC105349481
- LOC101297609 (cell death-inducing p53-target protein 1 homolog)
- LOC101307344
- LOC101314430
- LOC101294061
- LOC101297541
- LOC101295517
- LOC101298581
- LOC101308179
- LOC101312231
- LOC101303583
- LOC101296725
- LOC101295050
- LOC101312096
- LOC101308889
- LOC101303423
- LOC101304013
- LOC101305559
- LOC101301660
- LOC101305235
- LOC101311040 (uncharacterized LOC101311040)
- LOC101298475
- LOC101292020
- LOC101312868
- LOC105352384
- LOC101305747
- LOC101313427
- LOC101302848
- LOC101303538
- LOC101310319
- LOC101295301
- LOC101309290
- LOC101312926
- LOC101312297
- LOC101302636
- LOC101313978
- LOC101313251
- LOC101298698 (ceramide-1-phosphate transfer protein)
- LOC101312271 (uncharacterized LOC101312271)
- LOC101307154
- LOC101302849
- LOC101299163
- LOC101294069
- LOC101301391
- LOC101291842
- LOC101297459
- LOC101308855
- LOC101297223 (protein NDR1-like)
- LOC101298952
- LOC101308554 (exocyst complex component EXO70A1-like)
- LOC105351563
- LOC105349930
- LOC101296563
- LOC101293694
- LOC101298222
- LOC101306057
- LOC101294256
- LOC101293077 (uncharacterized LOC101293077)
- LOC101307440 (ankyrin repeat-containing protein At5g02620-like)
- LOC101315443
- LOC101299924
- LOC101310202
- LOC101311557 (glucan endo-1,3-beta-glucosidase-like)
- LOC101298116
- LOC101296378
- LOC101308439
- LOC101300931
- LOC101293273
- LOC101308741 (uncharacterized LOC101308741)
- LOC101314872
- LOC101295980 (diacylglycerol kinase 5)
- LOC101311161
- LOC101315404
- LOC101312676
- LOC101312158
- LOC101296171
- LOC101294124
- LOC101311505
- LOC101300053
- CGS
- LOC101306246
- LOC101305777
- LOC101301938
- LOC101296126
- LOC101312083
- LOC101299301
- LOC101310952 (calcium-transporting ATPase 1, chloroplastic)
- LOC101312957
- LOC101290808
- LOC101296403
- LOC101302432
- LOC101307170
- LOC101291844
- LOC101295660
- LOC101299247
- LOC101294079
- LOC101291716
- LOC101292252
- LOC101298578
- LOC101294522
- LOC101299575
- LOC101314766
- LOC101305880
- LOC101293421
- LOC101301929
- LOC101298928
- LOC101293373
- LOC101298944
- LOC101291600
- LOC101299380
- LOC101301617
- LOC101295150
- LOC101309511
- LOC101297561
- LOC101309447 (ras-related protein RABA6b)
- LOC101306659
- LOC101297371
- LOC101313281
- LOC101299942 (callose synthase 9)
- LOC101307533
- LOC105352140
- LOC101309653
- LOC101313618
- LOC101311533
- LOC101303806
- LOC101297954
- LOC101303724
- LOC101299676
- LOC101300515
- LOC101314468
- LOC101295592
- LOC101295095
- LOC101313446
- LOC101300421
- LOC101301923
- LOC101309837
- LOC101313635
- LOC101297075
- LOC101297474
- LOC101313878
- LOC101311605
- LOC101313513
- LOC101292071 (uncharacterized LOC101292071)
- LOC105349459
- LOC101301523
- LOC101313462
- LOC101301161
- LOC101307846
- LOC101312777
- LOC101296957
- LOC105351728
- LOC101295942
- LOC101293603
- LOC101302753
- LOC105352839
- LOC101302912
- LOC101297566 (glycerophosphodiester phosphodiesterase GDPD1, chloroplastic-like)
- LOC101304180
- LOC101303294
- LOC101304746
- LOC101294210
- LOC101297936
- LOC101297810
- LOC101301110
- LOC101296737
- LOC101292367
- LOC101303156
- LOC101294017
- LOC101311715
- LOC101293098
- LOC101313859 (uncharacterized LOC101313859)
- LOC101303548
- LOC105349827
- LOC101313777
- LOC101310732
- LOC101313241
- LOC101307118
- LOC101297795
- LOC101310831
- LOC101315102
- LOC101303125
- LOC101291213
- LOC101301053
- LOC101299277
- LOC101292845
- LOC105351684
- LOC101294244
- LOC101291793
- LOC101300117
- LOC101294945
- LOC101293642
- LOC101310655
- LOC101311241
- LOC101312962
- LOC101310038
- LOC101294176
- LOC101313311
- LOC101293289
- LOC101314813
- LOC101292391
- LOC101300841
- LOC101303240 (uncharacterized LOC101303240)
- LOC105349447
- LOC101293467
- LOC101309518
- LOC101292370
- LOC101312818
- LOC101293767 (UDP-glucuronate 4-epimerase 1)
- LOC101297528
- LOC101307474
- LOC101308139
- LOC101303414
- LOC105351168
- LOC101303564
- LOC101303152
- LOC101292481
- LOC101299505
- LOC101302489
- LOC101296937
- LOC101303136
- LOC101304481
- LOC101300844
- LOC101301421
- LOC101296984
- LOC101300663
- LOC101314887
- LOC101292951
- LOC101307995
- LOC101304328
- LOC101308334
- LOC101310142
- LOC101312153
- LOC101309367
- LOC101300929
- LOC101306485
- LOC101294854
- LOC101308957 (CBL-interacting serine/threonine-protein kinase 1)
- LOC101295891
- LOC101308420
- LOC101311296
- LOC101311109
- LOC101312243
- LOC101298223
- LOC101297438 (ALG-2 interacting protein X)
- LOC101294834
- LOC101300810
- LOC101293403
- LOC105353125
- LOC101290731
- LOC101292574
- LOC101294107
- LOC101294377
- LOC101314429
- LOC101303628
- LOC101294482 (phosphatidylcholine:diacylglycerol cholinephosphotransferase 1-like)
- LOC101302403
- LOC101312902
- LOC101307568
- LOC101307491
- LOC101297181 (proton-coupled amino acid transporter 3-like)
- LOC101294428
- LOC105351472 (uncharacterized LOC105351472)
- LOC101300983
- LOC101302032
- LOC101304074
- LOC101291727
- LOC101303044
- LOC101299440
- LOC101307821
- LOC101293837
- CDPK1
- LOC101293252
- LOC101302624
- LOC101302346
- LOC101314465
- LOC101296397
- LOC105352139
- LOC101307516
- LOC101304128
- LOC101307483
- LOC101305347
- LOC101300094
- LOC105350569
- LOC101303718 (uncharacterized LOC101303718)
- LOC101308300
- LOC101300380 (uncharacterized LOC101300380)
- LOC101302434
- LOC101308320
- LOC101299203
- LOC101292838
- LOC101291563
- LOC101308538
- LOC101310816
- LOC101295497 (uncharacterized LOC101295497)
- LOC101302583
- LOC101309223
- LOC101298190
- LOC101291312
- LOC101306732
- LOC101291934
- LOC101312444 (dnaJ homolog subfamily B member 1)
- LOC101306919
- LOC101293027
- LOC101303412
- LOC101314786
- LOC101297640
- LOC101306752
- LOC101304135
- LOC101302672
- LOC101294392
- LOC101312889
- LOC101309117
- LOC101299037
- LOC101313242
- LOC101311165 (protein transport protein Sec61 subunit alpha)
- LOC101301213
- LOC101311143
- LOC101313094
- LOC101295163
- LOC101301848
- LOC101311491
- LOC101299960
- LOC105349297
- LOC101313825
- LOC101306193 (universal stress protein A-like protein)
- LOC101296447
- LOC101300847
- LOC101310238
- LOC101291920
- LOC101314952 (protein tumorous imaginal discs, mitochondrial)
- LOC101308122
- LOC101297521 (transmembrane protein 45B)
- LOC101301240
- LOC101309087
- LOC101308512
- LOC101293392
- LOC101291848
- LOC101293061
- LOC101310897
- LOC101294797
- LOC101296938
- LOC101297708
- LOC101292247
- LOC105350805 (uncharacterized LOC105350805)
- LOC101296115
- LOC101309379
- LOC101298492
- LOC101313426
- LOC105351471
- LOC101297378
- LOC101304907
- LOC101305185

Cell type: Mesophyll cells, leaf
